Pathway: lipoprotein biosynthesis (diacylglyceryl transfer)
Organism: Leptospira interrogans serogroup Icterohaemorrhagiae serovar copenhageni (strain Fiocruz L1-130)

Class: Protein modification

Member: Phosphatidylglycerol--prolipoprotein diacylglyceryl transferase, gene lgt (LIC_11063), UniProt Q72TF8, EC 2.5.1.145
  L-cysteinyl-[prolipoprotein] + a 1,2-diacyl-sn-glycero-3-phospho-(1'-sn-glycerol) = an S-1,2-diacyl-sn-glyceryl-L-cysteinyl-[prolipoprotein] + sn-glycerol 1-phosphate + H(+) [RHEA:56712]
  Location: Cell inner membrane; Multi-pass membrane protein
  Function: Catalyzes the transfer of the diacylglyceryl group from phosphatidylglycerol to the sulfhydryl group of the N-terminal cysteine of a prolipoprotein, the first step in the formation of mature lipoproteins.
  Evidence for the pathway: by sequence model
